Possible Homo sapiens genes, matched automatically to the figure's text: MTOR, IRS1, PLD1, HDAC4

Caption: Two rapamycin-sensitive myogenic mTOR signaling pathways. A kinase-independent mTOR pathway controls IGF2 expression through transcriptional regulation at a muscle-specific enhancer, as well as through suppression of miR-125b, which targets Igf2. IGF2 regulates myogenesis by activating the IGF1 receptor (IGF-IR) and PI3K/Akt signaling. A kinase-dependent mTOR pathway regulates myocyte fusion and myotube/myofiber maturation by controlling follistatin expression via a MyoD/miR-1/HDAC4 pathway. Amino acid signals are most likely upstream of the IGF2 pathway, but their role in the follistatin pathway is not clear.
Paper: Mammalian Target of Rapamycin (mTOR) Signaling Network in Skeletal Myogenesis. Yejing Ge, et al. J Biol Chem. 2012 Dec 21;287(52):43928-43935. PMC3527976, F2
Pathway figure: Two rapamycin-sensitive myogenic mTOR signaling pathways
